ALYREF (Homo sapiens): relations recorded in PhosphoSitePlus

ALYREF has its phosphorylation controlled by AKT1 [PMID 18562279, 20068230, 20686112, 32645325].